lobetyolin
Homo sapiens, Comparative Toxicogenomics Database, MeSH C521561

Lobetyolin results in decreased phosphorylation of protein:
- EIF4EBP1, GSK3B, RPS6KB1, TP53 (PMID 34075790)

Lobetyolin results in increased cleavage of protein:
- CASP3, CASP9, PARP1 (PMID 34075790)

Lobetyolin results in decreased expression of mRNA:
- SLC1A5 (PMID 34075790)

Lobetyolin results in decreased expression of protein:
- SLC1A5 (PMID 34075790)

Interactions in context:
- AKT1 protein inhibits the reaction [lobetyolin results in decreased expression of MYC protein] (PMID 34075790)
- AKT1 protein inhibits the reaction [lobetyolin results in decreased expression of SLC1A5 protein] (PMID 34075790)
- AKT1 protein inhibits the reaction [lobetyolin results in decreased phosphorylation of GSK3B protein] (PMID 34075790)
- benzyloxycarbonylleucyl-leucyl-leucine aldehyde inhibits the reaction [lobetyolin results in decreased expression of MYC protein] (PMID 34075790)
- lobetyolin results in decreased expression of and results in increased phosphorylation of MYC protein (PMID 34075790)
- benzyloxycarbonylleucyl-leucyl-leucine aldehyde inhibits the reaction [lobetyolin results in decreased expression of SLC1A5 protein] (PMID 34075790)

Effects on cell and tissue processes:
- lobetyolin results in increased apoptotic process, in Breast, Cell Line, Tumor (PMID 34075790)
- lobetyolin affects ATP metabolic process, in Breast, Cell Line, Tumor, Intracellular Space (PMID 34075790)
- [lobetyolin affects ATP metabolic process] which results in decreased abundance of Adenosine Triphosphate, in Breast, Cell Line, Tumor, Intracellular Space (PMID 34075790)
- lobetyolin results in decreased cellular metabolic process, in Breast, Cell Line, Tumor (PMID 34075790)
- lobetyolin results in increased detection of oxidative stress, in Breast, Cell Line, Tumor (PMID 34075790)
- lobetyolin affects glutamine transport, in Breast, Cell Line, Tumor (PMID 34075790)
- [lobetyolin affects glutamine transport] which results in decreased import of Glutamine, in Breast, Cell Line, Tumor (PMID 34075790)
- lobetyolin affects glutathione metabolic process, in Breast, Cell Line, Tumor (PMID 34075790)
- [lobetyolin affects glutathione metabolic process] which results in decreased abundance of Glutathione, in Breast, Cell Line, Tumor, Intracellular Space (PMID 34075790)
- lobetyolin results in increased reactive oxygen species metabolic process, in Breast, Cell Line, Tumor (PMID 34075790)
- [lobetyolin results in increased reactive oxygen species metabolic process] which results in increased abundance of Reactive Oxygen Species, in Breast, Cell Line, Tumor, Intracellular Space (PMID 34075790)
- lobetyolin results in increased release of cytochrome c from mitochondria, in Breast, Cell Line, Tumor (PMID 34075790)
